Chlormethiazole
Mus musculus, Comparative Toxicogenomics Database, MeSH D002719

Chlormethiazole results in decreased expression of protein:
- Sirt1 (PMID 24892905)

Interactions in context:
- Chlormethiazole inhibits the reaction [Ethanol results in decreased phosphorylation of and results in decreased expression of ACACA protein] (PMID 24892905)
- Chlormethiazole inhibits the reaction [Ethanol results in decreased expression of ADIPOQ] (PMID 25162931)
- Chlormethiazole inhibits the reaction [Ethanol results in decreased phosphorylation of AKT1 protein] (PMID 24892905)
- Chlormethiazole inhibits the reaction [triptolide results in decreased activity of CAT protein] (PMID 34758665)
- Chlormethiazole inhibits the reaction [Ethanol results in increased activity of CYP2A5 protein] (PMID 22552773)
- Chlormethiazole inhibits the reaction [cyanoginosin LR results in increased expression of CYP2E1 mRNA] (PMID 21684301)
- Chlormethiazole inhibits the reaction [Ethanol results in increased activity of CYP2E1 protein] (PMID 22552773)
- Chlormethiazole inhibits the reaction [Ethanol results in increased expression of and results in increased activity of CYP2E1 protein] (PMID 24892905)
- Chlormethiazole promotes the reaction [Ethanol results in increased expression of DGAT2 protein] (PMID 24892905)
- Chlormethiazole inhibits the reaction [Ethanol results in decreased expression of EP300 protein] (PMID 24892905)
- Chlormethiazole inhibits the reaction [Ethanol results in decreased expression of FASN protein] (PMID 24892905)
- Chlormethiazole inhibits the reaction [triptolide results in increased activity of GPT protein] (PMID 34758665)
- Chlormethiazole inhibits the reaction [Ethanol results in decreased phosphorylation of GSK3B protein] (PMID 24892905)
- Chlormethiazole inhibits the reaction [triptolide results in increased expression of IL6 mRNA] (PMID 34758665)
- Chlormethiazole inhibits the reaction [triptolide results in increased expression of IL6 protein] (PMID 34758665)
- Chlormethiazole inhibits the reaction [Ethanol results in decreased phosphorylation of MAPK1 protein] (PMID 24892905)
- Chlormethiazole inhibits the reaction [Ethanol results in decreased phosphorylation of MAPK3 protein] (PMID 24892905)
- Chlormethiazole inhibits the reaction [Ethanol results in decreased expression of PPARA mRNA] (PMID 24892905)
- Chlormethiazole inhibits the reaction [Ethanol results in decreased expression of PPARA protein] (PMID 24892905)
- Chlormethiazole inhibits the reaction [Ethanol results in increased expression of PPARA protein] (PMID 25162931)
- Chlormethiazole affects the reaction [Ethanol results in decreased expression of PPARGC1A mRNA] (PMID 24892905)
- Chlormethiazole inhibits the reaction [Ethanol results in decreased acetylation of PPARGC1A protein] (PMID 24892905)
- Chlormethiazole inhibits the reaction [triptolide results in increased phosphorylation of RELA protein] (PMID 34758665)
- Chlormethiazole affects the reaction [Ethanol affects the expression of RXRA mRNA] (PMID 24892905)
- Chlormethiazole inhibits the reaction [Ethanol results in decreased expression of SIRT1 protein] (PMID 24892905)
- Chlormethiazole inhibits the reaction [Methamphetamine results in decreased activity of TH protein] (PMID 1381816)
- Chlormethiazole inhibits the reaction [Ethanol results in increased expression of TNF protein] (PMID 24892905)
- Chlormethiazole inhibits the reaction [triptolide results in increased expression of TNF mRNA] (PMID 34758665)
- Chlormethiazole inhibits the reaction [triptolide results in increased expression of TNF protein] (PMID 34758665)

Effects on cell and tissue processes:
- Chlormethiazole inhibits the reaction [Ethanol results in increased autophagy], in Liver (PMID 24892905)
- Chlormethiazole inhibits the reaction [Ethanol results in increased detection of oxidative stress], in Liver (PMID 24892905, 25162931)
- Chlormethiazole inhibits the reaction [Ethanol results in decreased glutathione biosynthetic process], in Liver (PMID 25162931)
- Chlormethiazole inhibits the reaction [[triptolide affects glutathione metabolic process] which results in decreased abundance of Glutathione], in Liver (PMID 34758665)
- Chlormethiazole inhibits the reaction [triptolide results in increased L-aspartate:2-oxoglutarate aminotransferase activity], in Serum (PMID 34758665)
- Chlormethiazole inhibits the reaction [[triptolide results in increased lipid oxidation] which results in increased abundance of Malondialdehyde], in Liver (PMID 34758665)
- Chlormethiazole inhibits the reaction [[triptolide results in increased reactive oxygen species metabolic process] which results in increased abundance of Reactive Oxygen Species], in Liver (PMID 34758665)
- Chlormethiazole inhibits the reaction [triptolide results in decreased superoxide dismutase activity], in Liver (PMID 34758665)
